EC 2.3.1.290: spectinabilin polyketide synthase system

Other names: spectinabilin polyketide synthase complex
Class: Transferases (EC 2.-.-.-) > Acyltransferases (EC 2.3.-.-) > Transferring groups other than amino-acyl groups (EC 2.3.1.-)
Reaction catalysed:
- 4-nitrobenzoyl-CoA + 6 (S)-methylmalonyl-CoA + malonyl-CoA + 6 NADPH + 12 H(+) = demethyldeoxyspectinabilin + 7 CO2 + 6 NADP(+) + 8 CoA + 5 H2O
Rhea reactions: 4-nitrobenzoyl-CoA + 6 (S)-methylmalonyl-CoA + malonyl-CoA + 6 NADPH + 12 H(+) = demethyldeoxyspectinabilin + 7 CO2 + 6 NADP(+) + 8 CoA + 5 H2O (RHEA:58944)
Comments:
- This polyketide synthase, characterized from the bacteria Streptomyces orinoci and Streptomyces spectabilis, generates the backbone of the antibiotic spectinabilin.
- It is composed of 6 modules that total 28 domains and is encoded by four genes.
- The enzyme accepts the unusual starter unit 4-nitrobenzoyl-CoA and extends it by 6 molecules of (S)-methylmalonyl-CoA and a single molecule of malonyl-CoA.
- The first module (encoded by norA) is used twice in an iterative fashion, so that the seven Claisen condensation reactions are catalyzed by only six modules.
- The iteration becomes possible by the transfer of the [acp]-bound polyketide intermediate back to the ketosynthase (KS) domain on the opposite polyketide synthase strand (polyketides are homodimeric).
Cofactors recorded on its proteins: pantetheine 4'-phosphate (4)
Pathways recorded on its proteins:
- Antibiotic biosynthesis (4)
- Polyketide biosynthesis (4)

Swiss-Prot proteins (4 in 1 organisms):
- Streptomyces orinoci (Streptoverticillium orinoci): norA' (B4ER95), norA (B4ER92), norB (B4ER96), norC (B4ER97)
